Pathway figure: Chromatin remodelling during development
Paper: Chromatin remodelling during development. Lena Ho, et al. Nature. ;463(7280):474-484. PMC3060774, F3
Candidate Homo sapiens genes, from OCR of the figure and alias matching: BPTF, CHD1, MBD3, SOX2, NANOG

Caption: ESCs are characterized by hyperdynamic chromatin, which is compacted when these cells exit from their pluripotent state and differentiate into cells of multiple lineages. In the self-renewing state, chromatin remodellers are required to prevent this chromatin compaction (CHD1) and to repress and refine the inappropriate expression of genes (esBAF and the TIP60-p400 complex) that would otherwise be allowed by the permissive chromatin landscape. Exit from this self-renewing state into a state that allows multilineage commitment involves global changes in chromatin configuration, such as the formation of heterochromatin and the silencing of pluripotency genes (BAF complexes and NURD complexes), and key signalling events (bone-morphogenetic-protein-mediated signalling pathway and NURF complexes). Not surprisingly, evidence is emerging that chromatin remodellers such as BAF complexes (by way of an unknown mechanism) are crucial for the reversal of development and the reactivation of pluripotency genes such as Oct4, which occurs during the nuclear reprogramming of a committed cell type back into an ESC-like state. The proteins known to be involved are listed, together with the chromatin-remodelling complex they are found in (CHD, orange; SWI/SNF, green; ISWI, yellow; and INO80, pink).
